Class: voltage-gated ion channel

Ligands:
1. Approved drug: amiodarone (channel blocker, pore blocker; pIC50 5.7; rat; PMID 2546697)
2. Approved drug: bupivacaine (channel blocker, pore blocker; pIC50 4.2; human; Open-channel block; PMID 25692452)
3. Approved drug: bupivacaine (channel blocker, pore blocker; pIC50 5.7; human; Blockade of inactivated channel; PMID 25692452)
4. Approved drug: cannabidiol (channel blocker; pIC50 5.4; human; PMID 30219789)
5. Approved drug: lidocaine (channel blocker, pore blocker; pKd 4.8; human; PMID 8786356)
6. Approved drug: lidocaine (channel blocker, pore blocker; pIC50 4.2; rat; PMID 2546048)
7. Approved drug: quinidine (channel blocker, pore blocker; pIC50 4.4-5.0; rat; PMID 2546048, 8301556)
8. Approved drug: ropivacaine (channel blocker, pore blocker; pIC50 4.6; human; Blockade of inactivated channel; PMID 25692452)
9. Approved drug: ropivacaine (channel blocker, pore blocker; pIC50 3.5; human; Open-channel block; PMID 25692452)
10. aconitine (activator, partial agonist; human; PMID 11826163, 2433183)
11. batrachotoxin (activator, full agonist, family selective; pKd 7.6; rat; PMID 2431264)
12. veratridine (activator, partial agonist, family selective; pEC50 6.3; rat; PMID 2154667)
13. μ-conotoxin SmIIIA (channel blocker, pore blocker, selective; pKi 5.5; rat; PMID 21652775)
14. GNE-616 (channel blocker, inhibition; pKd 6.0; human; PMID 30943032)
15. saxitoxin (channel blocker, pore blocker, family selective; pKd 7.4; rat; PMID 8967455, 2175715)
16. tetrodotoxin (channel blocker, pore blocker, family selective; pKd 5.8; rat; PMID 8967455, 2175715)
17. α-scorpion toxin 2 (gating inhibitor, slows inactivation; pKd 7.7; rat; Inhibitor of fast activation; PMID 8663157)
18. AFT-II (gating inhibitor, slows inactivation; pEC50 7.2; human; Inhibitor of fast activation; PMID 15169781)
19. ATX-II (gating inhibitor, slows inactivation; pEC50 7.3; human; Inhibitor of fast activation; PMID 15169781)
20. Bc-III (gating inhibitor, slows inactivation; pEC50 6.5; human; Inhibitor of fast activation; PMID 15169781)
21. jingzhaotoxin-III (gating inhibitor, voltage-dependent inhibition, selective; pKi 6.5; human; PMID 21665957)
22. protoxin II (gating inhibitor, voltage-dependent inhibition, selective; pKi 6.5; human; PMID 12475222)
23. AM-6120 (inhibitor, inhibition; pIC50 5.2; human; PMID 30346167)
24. GNE-131 (inhibitor, inhibition; pIC50 7.0; human; PMID 29737846)
25. GS-458967 (inhibitor, inhibition; pIC50 6.9; human; PMID 27080178, 29582428)
26. eleclazine (inhibitor, inhibition; human)
27. funapide (inhibitor, inhibition; pIC50 7.1; human; PMID 31012583)
28. relutrigine (inhibitor, inhibition; pIC50 6.8; human; PMID 35037706)

Target: Nav1.5
Family: Voltage-gated sodium channels (NaV)
Genes: human SCN5A; mouse Scn5a; rat Scn5a